ModelSEED biochemistry: compounds

Terminaline (cpd07711): formula C23H42NO2, charge 1, mass 364.0; SMILES C[C@@H]([C@H]1CC[C@H]2[C@@H]3CC[C@H]4[C@H](O)[C@@H](O)CC[C@]4(C)[C@H]3CC[C@]12C)[NH+](C)C; InChIKey QTNGLMWAVBOBLJ-RCFZRFIHSA-O; KEGG C10825
Veracevine (cpd07714): formula C27H44NO8, charge 1, mass 509.0; SMILES C[C@H]1CC[C@@H]2[NH+](C1)C[C@@H]1[C@](O)([C@@H](O)C[C@@]3(O)[C@@H]4CC[C@@H]5[C@]6(O)O[C@@]4(C[C@@]13O)[C@@]5(C)CC[C@@H]6O)[C@]2(C)O; InChIKey MZHXYVMEVBEFAL-KLGUPHFMSA-O; synonyms Cevane-3-beta,4-beta,12,14,16-beta,17,20-heptol, 4,9-epoxy-; KEGG C10828
Veratramine (cpd07715): formula C27H40NO2, charge 1, mass 409.0; SMILES Cc1c([C@H](C)[C@@H]2[NH2+]C[C@@H](C)C[C@H]2O)ccc2c1C[C@H]1[C@H]2CC=C2C[C@@H](O)CC[C@@]21C; InChIKey MALFODICFSIXPO-KFKQDBFTSA-O; KEGG C10829
Verticine (cpd07716): formula C27H46NO3, charge 1, mass 431.0; SMILES C[C@H]1CC[C@@H]2[NH+](C1)C[C@H]1[C@@H]3C[C@H]4[C@@H](C[C@H](O)[C@H]5C[C@@H](O)CC[C@@]54C)[C@@H]3CC[C@@H]1[C@]2(C)O; InChIKey IUKLSMSEHKDIIP-BZMYINFQSA-O; synonyms Peimine; KEGG C10830
Zygadenine (cpd07717): formula C27H44NO7, charge 1, mass 493.0; SMILES C[C@H]1CC[C@@H]2[NH+](C1)C[C@@H]1[C@H]([C@@H](O)[C@H](O)[C@]3(O)[C@H]1C[C@@]14O[C@@]5(O)[C@@H](CC[C@@H]31)[C@]4(C)CC[C@@H]5O)[C@]2(C)O; InChIKey NPNDUIMQBJIGQS-ULJCATPBSA-O; KEGG C10831
Sesamol (cpd07718): formula C7H6O3, charge 0, mass 138.0; SMILES Oc1ccc2c(c1)OCO2; InChIKey LUSZGTFNYDARNI-UHFFFAOYSA-N; KEGG C10832
Theogallin (cpd07720): formula C14H15O10, charge -1, mass 343.0; SMILES O=C(O[C@@H]1C[C@](O)(C(=O)[O-])C[C@@H](O)[C@H]1O)c1cc(O)c(O)c(O)c1; InChIKey LDPLFHGGZNSKDS-FTBFGRRBSA-M; KEGG C10834
Trichocarpin (cpd07721): formula C20H22O9, charge 0, mass 406.0; SMILES O=C(OCc1ccccc1)c1cc(O)ccc1O[C@@H]1O[C@H](CO)[C@@H](O)[C@H](O)[C@H]1O; InChIKey QJWRHLSORLOREK-BFMVXSJESA-N; KEGG C10835
3,4,3'-Tri-O-methylellagic acid (cpd07722): formula C17H11O8, charge -1, mass 344.0; SMILES COc1cc2c(=O)oc3c(OC)c([O-])cc4c(=O)oc(c1OC)c2c34; InChIKey LXEQIOGTMDLLEC-UHFFFAOYSA-M; KEGG C10836
Turgorin (cpd07723): formula C13H14O13S, charge -2, mass 410.0; SMILES O=C([O-])c1cc(O)c(O[C@@H]2O[C@H](COS(=O)(=O)[O-])[C@@H](O)[C@H](O)[C@H]2O)c(O)c1; InChIKey PCNPDUJUHNLVNS-YANYRWCTSA-L; KEGG C10837
Turricolol E (cpd07724): formula C21H30O3, charge 0, mass 330.0; SMILES CC(C)=CCC/C(=C/CC/C(C)=C/Cc1cc(O)ccc1O)CO; InChIKey SNVNUOWZKGGIRP-ASKQTUSVSA-N; KEGG C10838
Zinniol (cpd07726): formula C15H22O4, charge 0, mass 266.0; SMILES COc1c(C)c(OCC=C(C)C)cc(CO)c1CO; InChIKey DUMQPTRUYCCSEZ-UHFFFAOYSA-N; KEGG C10840
Anatoxin a (cpd07727): formula C10H16NO, charge 1, mass 165.0; SMILES CC(=O)C1=CCCC2CCC1[NH2+]2; InChIKey SGNXVBOIDPPRJJ-UHFFFAOYSA-O; synonyms Ethanone, 1-(9-azabicyclo(4.2.1)non-2-en-2-yl)-, (1R)-; KEGG C10841
Apoatropine (cpd07729): formula C17H22NO2, charge 1, mass 271.0; SMILES C=C(C(=O)OC1CC2CCC(C1)[NH+]2C)c1ccccc1; InChIKey WPUIZWXOSDVQJU-UHFFFAOYSA-O; KEGG C10843
Apohyoscine (cpd07730): formula C17H19NO3, charge 0, mass 285.0; SMILES C=C(C(=O)O[C@@H]1CC2[C@H]3O[C@H]3C(C1)N2C)c1ccccc1; InChIKey JJNVDCBKBUSUII-UJIFDXPISA-N; synonyms 1alphaH,5alphaH-Tropan-3alpha-ol, 6beta,7beta-epoxy-, atropate (ester); KEGG C10844
Belladonnine (cpd07731): formula C34H44N2O4, charge 2, mass 542.0; SMILES C[NH+]1C2CCC1CC(OC(=O)[C@H]1CC[C@](C(=O)OC3CC4CCC(C3)[NH+]4C)(c3ccccc3)c3ccccc31)C2; InChIKey GERIGMSHTUAXSI-KZYONXTKSA-P; KEGG C10845
Bellendine (cpd07732): formula C12H16NO2, charge 1, mass 205.0; SMILES Cc1coc2c(c1=O)C1CCC(C2)[NH+]1C; InChIKey ODQUOOUDMCGJCX-UHFFFAOYSA-O; KEGG C10846
Benzoylecgonine (cpd07733): formula C16H19NO4, charge 0, mass 288.0; SMILES C[NH+]1[C@H]2CC[C@@H]1[C@@H](C(=O)[O-])[C@@H](OC(=O)c1ccccc1)C2; InChIKey GVGYEFKIHJTNQZ-RFQIPJPRSA-N; KEGG C10847; MetaCyc CPD-14389; reaction: H2O + Cocaine <=> H+ + Methanol + Benzoylecgonine (rxn23665)
Tropacocaine (cpd07734): formula C15H20NO2, charge 1, mass 245.0; SMILES C[NH+]1C2CCC1CC(OC(=O)c1ccccc1)C2; InChIKey XQJMXPAEFMWDOZ-UHFFFAOYSA-O; synonyms Benzoyltropein; Benzoyltropine; KEGG C10848, C11381
Brugine (cpd07735): formula C12H20NO2S2, charge 1, mass 273.0; SMILES C[NH+]1C2CCC1CC(OC(=O)[C@@H]1CCSS1)C2; InChIKey BOJOZZSCQUTEBY-QUBJWBRDSA-O; KEGG C10849
Calystegin B2 (cpd07737): formula C7H14NO4, charge 1, mass 175.0; SMILES O[C@H]1[C@@H](O)C2(O)CCC([NH2+]2)[C@@H]1O; InChIKey FXFBVZOJVHCEDO-NMACYSKISA-O; synonyms Calystegine B2; KEGG C10851
Cinnamoylcocaine (cpd07738): formula C19H24NO4, charge 1, mass 329.0; SMILES COC(=O)[C@@H]1C2CCC(C[C@@H]1OC(=O)/C=C/c1ccccc1)[NH+]2C; InChIKey MQIXMJWNEKUAOZ-OSINBPNZSA-O; KEGG C10852
Cochlearine (cpd07739): formula C15H20NO3, charge 1, mass 261.0; SMILES C[NH+]1C2CCC1CC(OC(=O)c1cccc(O)c1)C2; InChIKey OJADCNKLFKWRHJ-UHFFFAOYSA-O; KEGG C10853
Convolamine (cpd07740): formula C17H24NO4, charge 1, mass 305.0; SMILES COc1ccc(C(=O)OC2CC3CCC(C2)[NH+]3C)cc1OC; InChIKey AEFPCFUCFQBXDQ-UHFFFAOYSA-O; KEGG C10854
Convoline (cpd07741): formula C16H21NO5, charge 0, mass 307.0; SMILES COc1ccc(C(=O)OC2CC3CCC(C2)N3O)cc1OC; InChIKey QKXIPWXFQDIWOM-UHFFFAOYSA-N; KEGG C10855
Convolvine (cpd07742): formula C16H22NO4, charge 1, mass 291.0; SMILES COc1ccc(C(=O)OC2CC3CCC(C2)[NH2+]3)cc1OC; InChIKey HDLNHIIKSUHARQ-UHFFFAOYSA-O; KEGG C10856
Darlingine (cpd07743): formula C13H18NO2, charge 1, mass 219.0; SMILES Cc1oc2c(c(=O)c1C)C1CCC(C2)[NH+]1C; InChIKey WBTZDCUVPGAROE-UHFFFAOYSA-O; KEGG C10857
Knightinol (cpd07745): formula C17H24NO3, charge 1, mass 289.0; SMILES CC(=O)O[C@@H]1CC2CCC([C@@H]1C(O)c1ccccc1)[NH+]2C; InChIKey RNAIYSUVIULACI-ZPSGRKDYSA-O; KEGG C10859
Meteloidine (cpd07747): formula C13H22NO4, charge 1, mass 255.0; SMILES C/C=C(\C)C(=O)O[C@@H]1CC2[C@@H](O)[C@@H](O)C(C1)[NH+]2C; InChIKey YZFJTFVPCWEPND-UEGMUGDPSA-O; KEGG C10861
Norhyoscyamine (cpd07748): formula C16H22NO3, charge 1, mass 275.0; SMILES O=C(OC1CC2CCC(C1)[NH2+]2)[C@H](CO)c1ccccc1; InChIKey ATKYNAZQGVYHIB-MLGYPOCJSA-O; KEGG C10862
Phyllalbine (cpd07749): formula C16H22NO4, charge 1, mass 291.0; SMILES COc1cc(C(=O)OC2CC3CCC(C2)[NH+]3C)ccc1O; InChIKey OZKTVDIYALBSMA-UHFFFAOYSA-O; KEGG C10863
Physoperuvine (cpd07750): formula C8H16NO, charge 1, mass 141.0; SMILES C[NH+]1C2CCCC1(O)CC2; InChIKey BKWVNPXVPQOROM-UHFFFAOYSA-O; KEGG C10864
Pseudopelletierine (cpd07751): formula C9H16NO, charge 1, mass 153.0; SMILES C[NH+]1C2CCCC1CC(=O)C2; InChIKey RHWSKVCZXBAWLZ-UHFFFAOYSA-O; KEGG C10865; reaction: N-Methylpelletierine <=> 2 H+ + Pseudopelletierine (rxn12075)
Scopoline (cpd07752): formula C8H14NO2, charge 1, mass 155.0; SMILES C[NH+]1C2CC3CC1[C@H](O)C2O3; InChIKey MEGPURSNXMUDAE-IKTQEEBSSA-O; KEGG C10866
Strobamine (cpd07753): formula C17H20NO2, charge 1, mass 269.0; SMILES C[NH+]1C2CCC1C1=C(C2)O[C@H](c2ccccc2)CC1=O; InChIKey SMCUGCCLJBVSAQ-PIMMBPRGSA-O; synonyms Cyclohepta(6)pyran-5,8-imin-4(5H)-one, 2,3,6,7,8,9-hexahydro-10-methyl-2-phenyl-,(2alpha,5beta,8beta)-(+)-; KEGG C10867
Tigloidine (cpd07754): formula C13H22NO2, charge 1, mass 223.0; SMILES C/C=C(\C)C(=O)OC1CC2CCC(C1)[NH+]2C; InChIKey UVHGSMZRSVGWDJ-RUDMXATFSA-O; KEGG C10868
Valeroidine (cpd07755): formula C13H24NO3, charge 1, mass 241.0; SMILES CC(C)CC(=O)O[C@@H]1CC2C[C@@H](O)C(C1)[NH+]2C; InChIKey APLLVFVOTXZBFO-RUJICJSRSA-O; KEGG C10869
Phyllanthostatin A (cpd07756): formula C29H30O13, charge 0, mass 586.0; SMILES COc1cc2cc(COC(C)=O)c(C(=O)O[C@@H]3O[C@H](CO)[C@@H](O)[C@H](O)[C@H]3O)c(-c3ccc4c(c3)OCO4)c2cc1OC; InChIKey KQSAUOPDQAYSSQ-GPXXLQEOSA-N; KEGG C10870
Picropodophyllin (cpd07757): formula C22H22O8, charge 0, mass 414.0; SMILES COc1cc([C@@H]2c3cc4c(cc3[C@H](O)C3COC(=O)[C@H]32)OCO4)cc(OC)c1OC; InChIKey YJGVMLPVUAXIQN-BCVBHCCTSA-N; KEGG C10871
Plicatic acid (cpd07759): formula C20H21O10, charge -1, mass 421.0; SMILES COc1cc2c(cc1O)[C@H](c1cc(O)c(O)c(OC)c1)[C@@](O)(C(=O)[O-])[C@](O)(CO)C2; InChIKey PGFBYAIGHPJFFJ-PWIZWCRZSA-M; KEGG C10873
Podophyllotoxone (cpd07761): formula C22H20O8, charge 0, mass 412.0; SMILES COc1cc([C@@H]2c3cc4c(cc3C(=O)[C@H]3COC(=O)[C@H]23)OCO4)cc(OC)c1OC; InChIKey ISCQYPPCSYRZOT-BKTGTZMESA-N; KEGG C10875
Podorhizol beta-D-glucoside (cpd07762): formula C28H34O13, charge 0, mass 578.0; SMILES COc1cc([C@@H](O[C@@H]2O[C@H](CO)[C@@H](O)[C@H](O)[C@H]2O)[C@H]2C(=O)OC[C@@H]2Cc2ccc3c(c2)OCO3)cc(OC)c1OC; InChIKey IETDTZKBVWFSKR-XYEVPOBGSA-N; KEGG C10876
Prostalidin A (cpd07763): formula C21H14O8, charge 0, mass 394.0; SMILES COc1c2c(cc3c(-c4cc5c(cc4O)OCO5)c4c(cc13)C(=O)OC4)OCO2; InChIKey SPDGJRPFXFRCMO-UHFFFAOYSA-N; KEGG C10877
Randainol (cpd07764): formula C18H18O3, charge 0, mass 282.0; SMILES C=CCc1ccc(O)c(-c2cc(/C=C/CO)ccc2O)c1; InChIKey OUJJWPMPNAGHRR-HWKANZROSA-N; KEGG C10878
Saucernetin (cpd07765): formula C22H28O5, charge 0, mass 372.0; SMILES COc1ccc([C@@H]2O[C@@H](c3ccc(OC)c(OC)c3)[C@@H](C)[C@@H]2C)cc1OC; InChIKey JLJAVUZBHSLLJL-HCIHMXRSSA-N; KEGG C10879
Savinin (cpd07766): formula C20H16O6, charge 0, mass 352.0; SMILES O=C1OC[C@H](Cc2ccc3c(c2)OCO3)/C1=C\c1ccc2c(c1)OCO2; InChIKey CMJGAYUQSLJSCR-ULIPXBITSA-N; KEGG C10880
Schisantherin A (cpd07767): formula C30H32O9, charge 0, mass 536.0; SMILES COc1cc2c(c(OC)c1OC)-c1c(cc3c(c1OC)OCO3)C[C@H](C)[C@](C)(O)[C@H]2OC(=O)c1ccccc1; InChIKey UFCGDBKFOKKVAC-DSASHONVSA-N; synonyms Gomisin C; KEGG C10881
Sesamolinol (cpd07769): formula C20H20O7, charge 0, mass 372.0; SMILES COc1cc(O[C@H]2OC[C@H]3[C@@H]2CO[C@@H]3c2ccc3c(c2)OCO3)ccc1O; InChIKey OJVGWDJIYBTWDS-AFHBHXEDSA-N; KEGG C10883
Sesartemin (cpd07770): formula C23H26O8, charge 0, mass 430.0; SMILES COc1cc([C@H]2OC[C@H]3[C@@H]2CO[C@@H]3c2cc(OC)c3c(c2)OCO3)cc(OC)c1OC; InChIKey DHWUVPPRBIJJKS-VUEDXXQZSA-N; KEGG C10884
Simplexoside (cpd07771): formula C26H30O11, charge 0, mass 518.0; SMILES COc1cc([C@H]2OC[C@H]3[C@@H]2CO[C@@H]3c2ccc3c(c2)OCO3)ccc1O[C@@H]1O[C@H](CO)[C@@H](O)[C@H](O)[C@H]1O; InChIKey USVLFVSHBLNSOC-WMYFGKAISA-N; KEGG C10885
Steganacin (cpd07772): formula C24H24O9, charge 0, mass 456.0; SMILES COc1cc2c(c(OC)c1OC)-c1cc3c(cc1[C@H](OC(C)=O)[C@H]1COC(=O)[C@@H]1C2)OCO3; InChIKey XJTXBUKLGQCZHC-XFQAVAEZSA-N; synonyms (-)-Steganacin; KEGG C10886
Styraxin (cpd07773): formula C20H18O7, charge 0, mass 370.0; SMILES COc1cc([C@@H]2OC[C@@H]3[C@H]2C(=O)O[C@H]3c2ccc3c(c2)OCO3)ccc1O; InChIKey ADTULSGZUFJGNI-WSFKTYETSA-N; KEGG C10887
Surinamensin (cpd07774): formula C22H28O6, charge 0, mass 388.0; SMILES C/C=C/c1ccc(O[C@H](C)[C@H](O)c2cc(OC)c(OC)c(OC)c2)c(OC)c1; InChIKey LNEPYGTUEWFPKT-BUNWUOFNSA-N; KEGG C10888
(+)-Syringaresinol (cpd07775): formula C22H26O8, charge 0, mass 418.0; SMILES COc1cc([C@H]2OC[C@H]3[C@@H]2CO[C@@H]3c2cc(OC)c(O)c(OC)c2)cc(OC)c1O; InChIKey KOWMJRJXZMEZLD-HCIHMXRSSA-N; KEGG C10889; MetaCyc CPD-20971
Acanthoside B (cpd07776): formula C28H36O13, charge 0, mass 580.0; SMILES COc1cc([C@H]2OC[C@H]3[C@@H]2CO[C@@H]3c2cc(OC)c(O[C@@H]3O[C@H](CO)[C@@H](O)[C@H](O)[C@H]3O)c(OC)c2)cc(OC)c1O; InChIKey WEKCEGQSIIQPAQ-IRBNZIFYSA-N; synonyms (+)-Syringaresinol O-beta-D-glucoside; KEGG C10890
Trachelogenin (cpd07777): formula C21H24O7, charge 0, mass 388.0; SMILES COc1cc(C[C@@]2(O)C(=O)OC[C@@H]2Cc2ccc(OC)c(OC)c2)ccc1O; InChIKey YFVZKLQNMNKWSB-BTYIYWSLSA-N; synonyms (-)-Trachelogenin; KEGG C10891
(+)-Veraguensin (cpd07778): formula C22H28O5, charge 0, mass 372.0; SMILES COc1ccc([C@H]2O[C@@H](c3ccc(OC)c(OC)c3)[C@@H](C)[C@@H]2C)cc1OC; InChIKey JLJAVUZBHSLLJL-GKHNXXNSSA-N; KEGG C10892
Wuweizisu C (cpd07779): formula C22H24O6, charge 0, mass 384.0; SMILES COc1c2c(cc3c1-c1c(cc4c(c1OC)OCO4)C[C@H](C)[C@H](C)C3)OCO2; InChIKey HTBWBWWADZJXID-TXEJJXNPSA-N; synonyms Schizandrin C; KEGG C10893
Yangambin (cpd07780): formula C24H30O8, charge 0, mass 446.0; SMILES COc1cc([C@H]2OC[C@H]3[C@@H]2CO[C@@H]3c2cc(OC)c(OC)c(OC)c2)cc(OC)c1OC; InChIKey HRLFUIXSXUASEX-RZTYQLBFSA-N; synonyms Lirioresinol-B dimethyl ether; KEGG C10894
Azafenidin (cpd07781): formula C15H13Cl2N3O2, charge 0, mass 337.0; SMILES C#CCOc1cc(-n2nc3n(c2=O)CCCC3)c(Cl)cc1Cl; InChIKey XOEMATDHVZOBSG-UHFFFAOYSA-N; KEGG C10895
Benomyl (cpd07782): formula C14H18N4O3, charge 0, mass 290.0; SMILES CCCCNC(=O)n1c(NC(=O)OC)nc2ccccc21; InChIKey RIOXQFHNBCKOKP-UHFFFAOYSA-N; synonyms Benlate; methyl [1-(butylcarbamoyl)-1H-benzimidazol-2-yl]carbamate; KEGG C10896; MetaCyc CPD-22389